MNXR184800: reaction in the MetaNetX namespace

Reaction: 2-trans-(+)-abscisic aldehyde + Reduced flavin + O2 = 2-trans-(+)-abscisate + Flavin + H2O
Not balanced or not checked.

The same reaction in each source database:
- ModelSEED rxn42804: O2 + Reduced flavin + (+)-trans-ABA aldehyde = H2O + 2 H+ + Flavin + 2-trans-ABA
